GPI anchored protein biosynthetic process (GO:0180046)
GO-CAM causal activity model. Organism: Schizosaccharomyces pombe.
GO:0017176 should be a complex PIGV-PIGN can occur in either order
Gene products: SPCC1450.15, bst1, cwh43, dpm1, dpm2, gaa1, gab1, gpi1, gpi10, gpi12, gpi13, gpi14, gpi15, gpi16, gpi17, gpi18, gpi2, gpi3, gpi7, gpi8, gup1, gwt1, its8, mug84, pbn1, pga1, pga3, pig25, pis1, smp3, ted1, ted2, uap1

Activities in causal order:
1. dolichyl-phosphate beta-D-mannosyltransferase activity, enabled by dpm1 [biological aspect of ancestor, sequence orthology: GO_REF:0000024, GO_REF:0000033]
   GDP-mannose (located in cytosol) + dolichyl phosphate(2-) (located in cytoplasmic side of endoplasmic reticulum membrane) => dolichyl beta-D-mannosyl phosphate(1-) (located in cytoplasmic side of endoplasmic reticulum membrane) [GO_REF:0000024, GO_REF:0000033]
   occurs in: endoplasmic reticulum membrane [GO_REF:0000033]
   part of: dolichol phosphate mannose biosynthetic process [GO_REF:0000024]

2. flippase activity, enabled by protein
   dolichyl beta-D-mannosyl phosphate(1-) (located in cytoplasmic side of endoplasmic reticulum membrane) => dolichyl beta-D-mannosyl phosphate(1-) (located in lumenal side of endoplasmic reticulum membrane) [GO_REF:0000051]
   occurs in: endoplasmic reticulum membrane
   part of: phospholipid translocation

3. molecular function regulator activity, enabled by pga1 [biological aspect of ancestor: GO_REF:0000033]
   occurs in: endoplasmic reticulum membrane [GO_REF:0000033]
   part of: GPI anchor biosynthetic process [GO_REF:0000033]
   directly positively regulates (+) step 16 (gpi18 dol-P-Man:Man(1)GlcN-acyl-PI alpha-1,6-mannosyltransferase activity) [biological aspect of ancestor: GO_REF:0000033]

4. activity of gab1 (part of GPI-anchor transamidase complex) [no data found: GO_REF:0000015]
   occurs in: lumenal side of endoplasmic reticulum membrane [GO_REF:0000111]
   part of: attachment of GPI anchor to protein [GO_REF:0000033, GO_REF:0000051]
   directly positively regulates (+) step 26 (gpi8 GPI-anchor transamidase activity)

5. activity of gpi16 (part of GPI-anchor transamidase complex) [no data found: GO_REF:0000015]
   occurs in: lumenal side of endoplasmic reticulum membrane [GO_REF:0000111]
   part of: attachment of GPI anchor to protein [GO_REF:0000033]
   directly positively regulates (+) step 26 (gpi8 GPI-anchor transamidase activity)

6. activity of gpi17 (part of GPI-anchor transamidase complex) [no data found: GO_REF:0000015]
   occurs in: lumenal side of endoplasmic reticulum membrane [GO_REF:0000111]
   part of: attachment of GPI anchor to protein [GO_REF:0000033]
   directly positively regulates (+) step 26 (gpi8 GPI-anchor transamidase activity)

7. activity of gaa1 (part of GPI-anchor transamidase complex) [no data found: GO_REF:0000015]
   occurs in: lumenal side of endoplasmic reticulum membrane [GO_REF:0000111]
   part of: attachment of GPI anchor to protein [GO_REF:0000033]
   directly positively regulates (+) step 26 (gpi8 GPI-anchor transamidase activity) [no data found: GO_REF:0000015]

8. CDP-diacylglycerol-inositol 3-phosphatidyltransferase activity, enabled by pis1 [biological aspect of ancestor: GO_REF:0000033]
   occurs in: endoplasmic reticulum membrane [GO_REF:0000051]
   output: 1-phosphatidyl-1D-myo-inositol (located in cytoplasmic side of endoplasmic reticulum membrane) [GO_REF:0000051]
   part of: phosphatidylinositol biosynthetic process [PMID 1324908]

9. enzyme activator activity, enabled by dpm2 [sequence orthology: GO_REF:0000024]
   occurs in: endoplasmic reticulum membrane [GO_REF:0000002]
   part of: GPI anchor biosynthetic process [GO_REF:0000033]
   directly positively regulates (+) step 10 (glycosylphosphatidylinositol-N-acetylglucosaminyltransferase (GPI-GnT) complex phosphatidylinositol N-acetylglucosaminyltransferase activity) [sequence orthology: GO_REF:0000024]

10. phosphatidylinositol N-acetylglucosaminyltransferase activity, enabled by glycosylphosphatidylinositol-N-acetylglucosaminyltransferase (GPI-GnT) complex (made of gpi1, gpi15, gpi2, gpi3, mug84, pig25) [sequence orthology: GO_REF:0000024]
   1-phosphatidyl-1D-myo-inositol (located in cytoplasmic side of endoplasmic reticulum membrane) + UDP-N-acetyl-alpha-D-glucosamine(2-) (located in cytosol) => UDP(3-) + 6-(N-acetyl-alpha-D-glucosaminyl)-1-phosphatidyl-1D-myo-inositol(1-) (located in cytoplasmic side of endoplasmic reticulum membrane) [GO_REF:0000024, GO_REF:0000033]
   occurs in: endoplasmic reticulum membrane [GO_REF:0000111]
   part of: GPI anchor biosynthetic process [GO_REF:0000111]

11. N-acetylglucosaminylphosphatidylinositol deacetylase activity, enabled by gpi12 [biological aspect of ancestor: GO_REF:0000033]
   6-(N-acetyl-alpha-D-glucosaminyl)-1-phosphatidyl-1D-myo-inositol(1-) (located in cytoplasmic side of endoplasmic reticulum membrane) => 6-(alpha-D-glucosaminyl)-1-phosphatidyl-1D-myo-inositol zwitterion (located in cytoplasmic side of endoplasmic reticulum membrane) [GO_REF:0000033]
   occurs in: endoplasmic reticulum membrane [GO_REF:0000024]
   part of: GPI anchor biosynthetic process [GO_REF:0000024]

12. phospholipid scramblase activity, enabled by protein
   6-(alpha-D-glucosaminyl)-1-phosphatidyl-1D-myo-inositol zwitterion (located in cytoplasmic side of endoplasmic reticulum membrane) => 6-(alpha-D-glucosaminyl)-1-phosphatidyl-1D-myo-inositol zwitterion (located in lumenal side of endoplasmic reticulum membrane) [GO_REF:0000033, PMID 14517336]
   occurs in: endoplasmic reticulum membrane
   part of: phospholipid translocation

13. glucosaminyl-phosphatidylinositol O-acyltransferase activity, enabled by gwt1 [biological aspect of ancestor, genetic interaction: GO_REF:0000033, PMID 14517336]
   input: 6-(alpha-D-glucosaminyl)-1-phosphatidyl-1D-myo-inositol zwitterion (located in lumenal side of endoplasmic reticulum membrane) [GO_REF:0000033, PMID 14517336]
   occurs in: endoplasmic reticulum membrane [GO_REF:0000024]
   part of: GPI anchor biosynthetic process [GO_REF:0000033, PMID 14517336]
   provides input for step 15 (gpi14 dol-P-Man:GlcN-acyl-PI alpha-1,4-mannosyltransferase activity) [biological aspect of ancestor, genetic interaction: GO_REF:0000033, PMID 14517336]

14. enzyme regulator activity, enabled by pbn1 [sequence orthology: GO_REF:0000024]
   occurs in: endoplasmic reticulum membrane [GO_REF:0000033]
   part of: GPI anchor biosynthetic process [GO_REF:0000033]
   directly positively regulates (+) step 15 (gpi14 dol-P-Man:GlcN-acyl-PI alpha-1,4-mannosyltransferase activity) [sequence orthology: GO_REF:0000024]

15. dol-P-Man:GlcN-acyl-PI alpha-1,4-mannosyltransferase activity, enabled by gpi14 [evidence: GO_REF:0000051]
   input: dolichyl beta-D-mannosyl phosphate(1-) (located in lumenal side of endoplasmic reticulum membrane) [GO_REF:0000051]
   occurs in: endoplasmic reticulum membrane [GO_REF:0000111]
   part of: GPI anchor biosynthetic process [GO_REF:0000033]
   provides input for step 16 (gpi18 dol-P-Man:Man(1)GlcN-acyl-PI alpha-1,6-mannosyltransferase activity) [evidence: GO_REF:0000002]; step 19 (its8 mannose-ethanolamine phosphotransferase activity) [evidence: GO_REF:0000051]

16. dol-P-Man:Man(1)GlcN-acyl-PI alpha-1,6-mannosyltransferase activity, enabled by gpi18 [sequence similarity: GO_REF:0000024]
   occurs in: endoplasmic reticulum membrane [GO_REF:0000033]
   part of: GPI anchor biosynthetic process [GO_REF:0000033]
   provides input for step 17 (its8 mannose-ethanolamine phosphotransferase activity) [sequence similarity: GO_REF:0000024]

17. mannose-ethanolamine phosphotransferase activity, enabled by its8 [biological aspect of ancestor: GO_REF:0000033]
   occurs in: endoplasmic reticulum membrane [GO_REF:0000033, PMID 11297516]
   part of: GPI anchor biosynthetic process [GO_REF:0000033, PMID 11297516]
   provides input for step 21 (gpi10 dol-P-Man:Man(2)GlcN-acyl-PI alpha-1,2-mannosyltransferase activity) [biological aspect of ancestor: GO_REF:0000033]

18. enzyme regulator activity, enabled by pga1 [sequence orthology: GO_REF:0000024]
   occurs in: endoplasmic reticulum membrane [GO_REF:0000033]
   part of: GPI anchor biosynthetic process [GO_REF:0000033]
   directly positively regulates (+) step 19 (its8 mannose-ethanolamine phosphotransferase activity) [sequence orthology: GO_REF:0000024]

19. mannose-ethanolamine phosphotransferase activity, enabled by its8 [biological aspect of ancestor: GO_REF:0000033]
   occurs in: endoplasmic reticulum membrane [GO_REF:0000033, PMID 11297516]
   part of: GPI anchor biosynthetic process [GO_REF:0000033, PMID 11297516]
   provides input for step 20 (gpi18 dol-P-Man:Man(1)GlcN-acyl-PI alpha-1,6-mannosyltransferase activity) [biological aspect of ancestor: GO_REF:0000033]

20. dol-P-Man:Man(1)GlcN-acyl-PI alpha-1,6-mannosyltransferase activity, enabled by gpi18 [sequence orthology: PMID 15623507]
   occurs in: endoplasmic reticulum membrane [GO_REF:0000033]
   part of: GPI anchor biosynthetic process [GO_REF:0000033]
   provides input for step 21 (gpi10 dol-P-Man:Man(2)GlcN-acyl-PI alpha-1,2-mannosyltransferase activity) [sequence orthology: PMID 15623507]

21. dol-P-Man:Man(2)GlcN-acyl-PI alpha-1,2-mannosyltransferase activity, enabled by gpi10 [biological aspect of ancestor: GO_REF:0000033]
   occurs in: endoplasmic reticulum membrane [GO_REF:0000033]
   part of: GPI anchor biosynthetic process [GO_REF:0000033]
   provides input for step 22 (smp3 dol-P-Man:Man(3)GlcN-acyl-PI alpha-1,2-mannosyltransferase activity) [biological aspect of ancestor: GO_REF:0000033]

22. dol-P-Man:Man(3)GlcN-acyl-PI alpha-1,2-mannosyltransferase activity, enabled by smp3 [biological aspect of ancestor: GO_REF:0000033]
   occurs in: endoplasmic reticulum membrane [GO_REF:0000033]
   part of: GPI anchor biosynthetic process [GO_REF:0000033]
   provides input for step 23 (gpi13 mannose-ethanolamine phosphotransferase activity) [biological aspect of ancestor: GO_REF:0000033]

23. mannose-ethanolamine phosphotransferase activity, enabled by gpi13 [biological aspect of ancestor: GO_REF:0000033]
   occurs in: endoplasmic reticulum membrane [GO_REF:0000033]
   part of: GPI anchor biosynthetic process [GO_REF:0000033]
   provides input for step 24 (gpi7 mannose-ethanolamine phosphotransferase activity) [biological aspect of ancestor: GO_REF:0000033]

24. mannose-ethanolamine phosphotransferase activity, enabled by gpi7 [biological aspect of ancestor: GO_REF:0000033]
   occurs in: endoplasmic reticulum membrane [GO_REF:0000033]
   part of: GPI anchor biosynthetic process [GO_REF:0000033]
   provides input for step 25 (SPCC1450.15 mannose-ethanolamine phosphotransferase activity) [biological aspect of ancestor: GO_REF:0000033]

25. mannose-ethanolamine phosphotransferase activity, enabled by SPCC1450.15 [biological aspect of ancestor, sequence orthology: GO_REF:0000024, GO_REF:0000033]
   occurs in: endoplasmic reticulum membrane [GO_REF:0000033]
   part of: GPI anchor biosynthetic process [GO_REF:0000024]
   provides input for step 26 (gpi8 GPI-anchor transamidase activity) [biological aspect of ancestor, sequence orthology: GO_REF:0000024, GO_REF:0000033]

26. GPI-anchor transamidase activity, enabled by gpi8 (part of GPI-anchor transamidase complex) [biological aspect of ancestor, sequence orthology: GO_REF:0000024, GO_REF:0000033]
   occurs in: endoplasmic reticulum membrane [GO_REF:0000111]
   part of: attachment of GPI anchor to protein [GO_REF:0000024, GO_REF:0000033]
   is constitutively upstream of step 28 (ted1 GPI-mannose ethanolamine phosphate phosphodiesterase activity) [biological aspect of ancestor, sequence orthology: GO_REF:0000024, GO_REF:0000033]; step 27 (ted2 hydrolase activity) [biological aspect of ancestor, sequence orthology: GO_REF:0000024, GO_REF:0000033]
   provides input for step 30 (bst1 phosphatidylinositol deacylase activity) [biological aspect of ancestor, sequence orthology: GO_REF:0000024, GO_REF:0000033]

27. hydrolase activity, enabled by ted2 [evidence: GO_REF:0000002]
   occurs in: lumenal side of endoplasmic reticulum membrane [GO_REF:0000024]
   part of: GPI anchored protein biosynthesis [GO_REF:0000033]
   is constitutively upstream of step 29 (pga3 hydrolase activity, acting on ester bonds) [evidence: GO_REF:0000002]

28. GPI-mannose ethanolamine phosphate phosphodiesterase activity, enabled by ted1 [sequence similarity: GO_REF:0000024]
   occurs in: lumenal side of endoplasmic reticulum membrane [GO_REF:0000111]
   part of: GPI anchored protein biosynthesis [GO_REF:0000024]
   is constitutively upstream of step 29 (pga3 hydrolase activity, acting on ester bonds) [sequence similarity: GO_REF:0000024]

29. hydrolase activity, acting on ester bonds, enabled by pga3 [biological aspect of ancestor: GO_REF:0000033]
   occurs in: Golgi membrane [GO_REF:0000024]
   part of: GPI anchored protein biosynthesis [GO_REF:0000033]

30. phosphatidylinositol deacylase activity, enabled by bst1 [biological aspect of ancestor: GO_REF:0000033]
   occurs in: endoplasmic reticulum membrane [GO_REF:0000036]
   part of: GPI anchor metabolic process [GO_REF:0000033]
   provides input for step 31 (gup1 acyltransferase activity, transferring groups other than amino-acyl groups)

31. acyltransferase activity, transferring groups other than amino-acyl groups, enabled by gup1 [biological aspect of ancestor: GO_REF:0000033]
   occurs in: endoplasmic reticulum membrane [GO_REF:0000024]
   part of: GPI anchor biosynthetic process [GO_REF:0000033]
   provides input for step 32 (cwh43 activity) [biological aspect of ancestor: GO_REF:0000033]

32. activity of cwh43 [no data found: GO_REF:0000015]
   occurs in: endoplasmic reticulum membrane [PMID 30072439]
   part of: GPI anchor biosynthetic process [GO_REF:0000033]

33. UDP-N-acetylglucosamine diphosphorylase activity, enabled by uap1 [biological aspect of ancestor: GO_REF:0000033]
   occurs in: cytosol [PMID 16823372]
   output: UDP-N-acetyl-alpha-D-glucosamine(2-) (located in cytosol) [GO_REF:0000033]
   part of: UDP-N-acetylglucosamine biosynthetic process [GO_REF:0000033]